Type: chemical
Organism: Homo sapiens

Targets:
[this chemical] down-regulates the activity of OPRD1 by chemical inhibition. PMID 9686407
[this chemical] down-regulates the activity of OPRK1 by chemical inhibition. PMID 9686407
[this chemical] down-regulates the activity of OPRM1 by chemical inhibition. PMID 9686407

Regulator: Naltrindole
Identifier: CHEBI:81528